L-arginine degradation V (arginine deiminase pathway)

Organism: Arabidopsis thaliana
Source: AraCyc 15.0

Reactions in order:
1. H2O + L-arginine => ammonium + L-citrulline (EC 3.5.3.6; ARGININE-DEIMINASE-RXN)
   no enzyme is linked to this step in the database

Identifier: ARGDEGRAD-PWY
Synonyms: L-arginine dihydrolase pathway; L-arginine deiminase degradation
Pathway class: L-arginine Degradation
Evidence: experimental
References: PMID 12450748, 3534538

Summary:
The arginine deiminase (ADI) pathway is widely distributed among prokaryotic organisms. It has been detected in many organisms, including lactic bacteria [PMID 10359490, 10733246, 15939575], Bacilii [PMID 4436643, 690081], Pseudomonas species [PMID 6438064, 3129535], Aeromonas species [PMID 6303241], Clostridia [PMID 12999794, 5335895], Mycoplasma secies [PMID 5911610, 126306, 6438064, 3806049], Sterptococci [PMID 2843090, 12406748], Spiroplasma secies, Spirochaetes [PMID 977548], and cyanobacteria [PMID 100070]. It was also demonstrated in the halophylic archaeon Halobacterium salinarum [PMID 5903088]. In addition, the pathway is also present in some primitive eukaryotic protozoans, including Trichomonas vaginalis [PMID 6312311], Tritrichomonas suis [PMID 7866382], Hexamita inflata [PMID 12706792], and Giardia intestinalis, in which it plays a significant role in energy metabolism, providing a route for anaerobic substrate level phosphorylation [PMID 2228433]. 

The enzymes of this pathway have also been found in Arabidopsis thaliana col, and it was shown that Arabidopsis chloroplasts can metabolize arginine and citrulline all the way to CO2. However, since Arabidopsis rarely encounters exogenous arginine or citrulline, it is assumed that in this organism this pathway may serve as a means for extracting nitrogen from endogenous sources [PMID 8278506].

Organisms that employ this pathway use the enzyme arginine deiminase to convert arginine to L-citrulline and ammonia. Citrulline is degraded further (see L-citrulline degradation), forming ATP, CO2, and L-ornithine [PMID 8759859, 10733246]. The arginine deiminase pathway provides the organisms with energy, carbon, and nitrogen. In addition, it has been suggested that the pathway can also protect some bacteria from acidic conditions, by the production of ammonia. Indeed, the arginine deiminase system can function at very low pH. For example, in Spiroplasma citri FA-1, the pH at which arginolysis was reduced to 10% of the maximum was between 2.1 and 2.6, or more than 1 full pH unit below the minimum for glycolysis (pH 3.7), and more than 2 units below the minimum for growth in complex medium (pH 4.7) [PMID 2843090]. The arginine deiminase pathway is thought to be a critical factor in oral biofilm pH homeostasis that may inhibit the emergence of a cariogenic flora [PMID 11094270].

The genes encoding the enzymes of this pathway are often found in an operon, which may also include the arcD gene, encoding a membrane-bound arginine-ornithine antiporter, as well as a putative aminopeptidase-encoding arcT gene and a regulator-encoding arcR gene [PMID 1311296, 9696763, 12450828].
